Caption: Enzymes shown in grey indicate active choline cycle enzymes, which are shown in the organelle in which they are active. Enzymes shown in dark blue indicate the location of choline cycle enzymes that are deactivated by translocation to a different organelle. Black arrows represent the choline metabolism pathway, proteins in grey catalyse the reaction that is depicted by the corresponding black arrow and choline cycle metabolites are shown in bold. Dashed grey arrows show translocation to different subcellular locations, which can deactivate (dark blue) or activate (grey) the enzyme. CCT, CTP: phospho-choline cytidylyltransferase; CDP-Cho, cytidine diphosphate-choline; CHKα, choline kinase-α; Choe, extracellular free choline; Choi, intracellular free choline; CHPT1, diacylglycerol cholinephosphotransferase 1; CMP, cytidine monophosphate; CTP, cytidine triphosphate; FA, fatty acid; GPC, glycerophosphocholine; GPC-PDE, glycerophospho-choline phosphodiesterase; Gro-3-P, glycerol-3-phosphate; Lyso-PLA1, lyso-phospholipase A1; PCho, phosphocholine; PC-PLC, phosphatidylcholine-specific phospholipase C; PC-PLD, phosphatidylcholine-specific phospholipase D; PLA2, cytoplasmic phosphatidylcholine-specific phospholipase A2; PPi, diphosphate.
Paper: Choline metabolism in malignant transformation. Kristine Glunde, et al. Nat Rev Cancer. ;11(12):835-848. PMC4337883, F3
Pathway figure: Choline metabolism in malignant transformation
